PaaR regulon
Corynebacterium efficiens YS-314, RegPrecise 3

Biological process: Phenylacetic acid degradation
Effector: Phenylacetyl-CoA
Regulator family: TetR
Regulator locus tag: CE0665
Regulog: PaaR - Corynebacteriaceae
Regulator type: Transcription factor
Regulation mode: repressor
Size: 18 genes in 7 operons
Method: comparative genomics reconstruction; positions are relative to the first gene's start codon

Regulated operons:
- paaA-paaB-paaC-paaD-paaE-paaG-paaJ-paaF-paaH. Sites: ATATACTGACCGGGCGGTCGGT at -132 (score 4.6); ACTGACCGGGCGGTCGGTTAGT at -128 (score 6.4). Genes: paaA (CE0667): Phenylacetate-CoA oxygenase, PaaA subunit; paaB (CE0668): Phenylacetate-CoA oxygenase, PaaB subunit; paaC (CE0669): Phenylacetate-CoA oxygenase, PaaC subunit; paaD (CE0670): Phenylacetate-CoA oxygenase, PaaD subunit; paaE (CE0671): Probable phenylacetic acid degradation NADH oxidoreductase paaE (EC 1.-.-.-); paaG (CE0672): Enoyl-CoA hydratase (EC 4.2.1.17); paaJ (CE0673): Beta-ketoadipyl CoA thiolase (EC 2.3.1.-); paaF (CE0674): Enoyl-CoA hydratase (EC 4.2.1.17); paaH (CE0675): 3-hydroxybutyryl-CoA dehydrogenase (EC 1.1.1.157).
- paaK-paaT. Sites: ACCAACTTACCGACTGGTCAGT at -180 (score 5); ACTTACCGACTGGTCAGTTGGT at -176 (score 5.1); ACCGACTGGTCAGTTGGTAAAT at -172 (score 4.6). Genes: paaK (CE0663): Phenylacetate-coenzyme A ligase (EC 6.2.1.30); paaT (CE0662): predicted phylacetic acid transporter.
- paaY. Sites: AGTTACCGAACGGCCGGTCAGT at -47 (score 6.6); ACCGAACGGCCGGTCAGTAATT at -43 (score 5.2). Genes: paaY (CE0676): hypothetical protein.
- hisE-hisG-aspA. Site: AACAACCGCACGATCGGTATGT at -23 (score 6). Genes: hisE (CE1635): Phosphoribosyl-ATP pyrophosphatase (EC 3.6.1.31); hisG (CE1634): ATP phosphoribosyltransferase (EC 2.4.2.17); aspA (CE1633): Aspartate ammonia-lyase (EC 4.3.1.1).
- paaI. Site: TACTACCGTCCATTCGGTAAGT at -58 (score 5.4). Genes: paaI (CE0666): Phenylacetic acid degradation protein PaaI, thioesterase.
- paaZ. Sites: AATTACTGACCGGCCGTTCGGT at -125 (score 5.1); ACTGACCGGCCGTTCGGTAACT at -121 (score 6). Genes: paaZ (CE0677): Aldehyde dehydrogenase (EC 1.2.1.3), PaaZ.
- paaR. Sites: ACTAACCGACCGCCCGGTCAGT at -599 (score 6.2); ACCGACCGCCCGGTCAGTATAT at -595 (score 5.2); ACTTACCGAATGGACGGTAGTA at 38 (score 4.7). Genes: paaR (CE0665): Transcriptional regulator of phenylacetic acid degradation, TetR family.
